Caption: Effect of nitrogen-containing bisphosphonates on the mevalonate pathway by inhibiting farnesylpyrophosphate synthase. HMG-CoA, hydroxymethylglutaryl-coenzyme A; PP, pyrophosphate. Reproduced with permission from Fleisch [28].
Paper: The role of bisphosphonates in breast cancer: Development of bisphosphonates. Herbert Fleisch. Breast Cancer Res. 2002;4(1):30-34. PMC138713, F3
Pathway figure: Effect of nitrogen-containing bisphosphonates on the mevalonate pathway by inhibiting farnesylpyrophosphate synthase
